# GBAF (SWI/SNF) ATP-dependent chromatin remodeling complex, ACTL6A-BICRA-SMARCA4 variant
Organism: Homo sapiens
Complex Portal accession: CPX-4206
Also called: GBAF complex; non-canonical SWI/SNF complex; non-canonical BAF complex; mammalian SWI/SNF complex; GBAF ATP-dependent chromatin remodeling complex; SWI/SNF ATP-dependent chromatin remodelling complex; GBAF chromatin remodeling complex; SWI/SNF complex; SWItch/Sucrose Non-Fermentable complex; BAF complex; BRG1-associated factors complex; mSWI/SNF complex; GLTSCR1-containing chromatin remodeling complex; ncBAF complex; non-canonical BRD9-containing BAF chromatin remodeling complex

An ATP-dependent chromatin remodeling complex that is predominately recruited to CTCF (P49711), KLF4 (O43474) and Sp5-dependent targets sites, promoters and enhancers, depending on cell type. Targeted to chromatin, especially to H3K27ac, H3K4me1 and H3K4me3 markers, via by the bromo domain of its BRD9 subunit. Recruitment may be aided by BRD4 (O60885), especially in embryonic stem cells (ESC). Acts predominantly as a transcriptional activator that regulates tissue development, cell differentiation and cell proliferation and maintains naive pluripotency in ESC. Mutation is several subunits are linked to various cancers. SS18-SSX fusion gene is a hallmark for synovial sarcoma and malignant rhabdoid tumour.

Properties: The SWI/SNF complexes have been reported as consisting of 8 to 14 subunits. It is likely that the two ATPases, SMARCA4/BRG1 and SMARCA2/BRM, do not co-occur in the same complex. It is unclear if the 3 BCL7 protein occur in the same complex or form further variants. May contain 2 instances of subunit SMARCC1. Closely related to BICRAL (GLTSCR1L) variant (CPX-4207). Distinguished from the canonical SWI/SNF complexes by the inclusion of BCL7A/B/C, BICRA, BRD9 and SS18 and lack of canonical core subunits ARID1A/B (O14497/Q8NFD5), DPF2 (Q92785), SMARCB1 (Q12824), or SMARCE1 (Q969G3).

Gene Ontology: positive regulation of cell population proliferation (GO:0008284); GBAF complex (GO:0140288); chromatin remodeling (GO:0006338); ATPase activity (GO:0016887); chromatin (GO:0000785); ATP binding (GO:0005524); negative regulation of cell differentiation (GO:0045596); regulation of transcription from RNA polymerase II promoter (GO:0006357); positive regulation of stem cell population maintenance (GO:1902459); ATPase-dependent chromatin remodeler activity (GO:0140658)

Components:
- ACTL6A (Actin-like protein 6A, UniProt O96019)
- SMARCA4 (SWI/SNF-related matrix-associated actin-dependent regulator of chromatin subfamily A member 4, UniProt P51532)
- ACTB (Actin, cytoplasmic 1, UniProt P60709)
- SS18 (Protein SSXT, UniProt Q15532)
- BCL7A (B-cell CLL/lymphoma 7 protein family member A, UniProt Q4VC05)
- BCL7C (B-cell CLL/lymphoma 7 protein family member C, UniProt Q8WUZ0)
- SMARCC1 (SWI/SNF complex subunit SMARCC1, UniProt Q92922)
- SMARCD1 (SWI/SNF-related matrix-associated actin-dependent regulator of chromatin subfamily D member 1, UniProt Q96GM5)
- BCL7B (B-cell CLL/lymphoma 7 protein family member B, UniProt Q9BQE9)
- BRD9 (Bromodomain-containing protein 9, UniProt Q9H8M2)
- BICRA (BRD4-interacting chromatin-remodeling complex-associated protein, UniProt Q9NZM4)

Disease: Malignant rhabdoid tumour (MRT) [EFO:0005701]: a very aggressive form of tumour originally described as a variant of Wilms tumour, which is primarily a kidney tumour that occurs mainly in children.; Synovial sarcoma [EFO:0001376]: A malignant neoplasm characterized by the chromosomal translocation t(X;18)(p11;q11). It can occur at any age, but mainly affects young adults, more commonly males. Although any site can be affected, the vast majority of the cases arise in the deep soft tissues of extremities, especially around the knee. Microscopically, synovial sarcoma is classified as monophasic (with a spindle or epithelial cell component) or biphasic (with both spindle and epithelial cell components). Synovial sarcomas can recur or metastasize to the lungs, bones, and lymph nodes.; Cancer [MONDO:0004992]: a variety of mutations in several subunits can cause a wide range of cancers. Mutations in the BGM homologue BRG1 (P51532) are particularly linked to tumorigenesis.
EC: 3.6.4
Evidence: biological system reconstruction evidence based on inference from background scientific knowledge used in manual assertion (ECO:0005547)
References: PMID PPR59167, PMID 11790558, PMID 23644491, PMID 9843504, PMID 28408647, PMID 30397315, PMID 12620226, PMID 29374058, PMID 30510198